TRPV4: innate immunity interactions
Curated in InnateDB. Organism: Homo sapiens.

TRPV4 interacts with RXRA (physical association; TRPV4 dna). chromatin immunoprecipitation assay, B cell, peripheral blood mononuclear cell, PMID 20926124
TRPV4 interacts with VDR (physical association; TRPV4 dna). chromatin immunoprecipitation assay, B cell, peripheral blood mononuclear cell, PMID 20926124